Regulator: CyclinC/CDK3
Type: complex
Organism: Homo sapiens
Identifier: SIGNOR-C545
Members: CCNC, CDK3

Targets:
CyclinC/CDK3 (complex) up-regulates G0/G1_transition (phenotype) (indirect). PMID 37104883
CyclinC/CDK3 (complex) destabilizes NOTCH1 by phosphorylation. PMID 25344755
CyclinC/CDK3 (complex) down-regulates the activity of RB1 by phosphorylation at Ser811. PMID 15084261
CyclinC/CDK3 (complex) down-regulates the activity of TFCP2 by phosphorylation at Ser309. PMID 19237534